Caption: The importance of mitochondrial dysfunction, α-syn aggregation, and the autophagy-endo-lysosomal system dysregulation in PD (Parkinson’s disease) pathogenesis. The clearance of damaged mitochondria and denatured α-synuclein (α-syn) are through autophagy-lysosome pathways. Minor mitochondrial damage is fixed via dynamic fission and fusion, complementing the damaged organelles and mitochondrial proteins. Medium amounts of damaged mitochondrial proteins and mitochondria parts are delivered to the lysosome via mitochondrial-derived vesicles (MDVs). The whole mitochondrion is trafficked to the lysosome for degradation via the mitophagy process (this figure depicts the most well-known PINK1/parkin dependent mitophagy pathway). Mitochondrial membrane potential dissipation leads to PINK1 kinase stabilization on the mitochondrial outer membrane (OM) and recruits cytosolic E3 ubiquitin ligase, parkin, to the mitochondria. Parkin subsequently ubiquitinates mitochondrial OM proteins, tagging them for autophagy receptors (such as p62) recognition. These autophagy receptors bind with LC3-II-positive phagophores and the double-membraned structure closes up around the mitochondrion to form autophagosomes. Autophagosomes eventually fuse with lysosomes to form autolysosomes where damaged mitochondrion is degraded. Upon initiation of the PINK1/parkin dependent pathway, the dynamic fusion and motility of the damaged mitochondrion is disabled by targeting Mitofusin (Mfn) and Miro for ubiquitin-proteasomal degradation. Native α-syn monomers are able to transition into toxic beta-sheet containing oligomers, which further converts into insoluble amyloid fibrils and are eventually deposited into Lewy bodies. α-syn monomers are degraded via the chaperone mediated autophagy (CMA) under physiological conditions. In this process, the heat shock cognate 71 kDa protein (Hsc70) chaperone recognizes the KFERQ domain of α-syn and targets the protein for the lysosome. At the lysosome membrane, the lysosome-associated membrane protein type 2A (LAMP2A) receptor assists in α-syn docking and internalization into the lysosome, where α-syn is degraded by hydrolases. Toxic α-syn oligomers and non-toxic monomers can both be degraded via the macroautophagy process.
Paper: The Overcrowded Crossroads: Mitochondria, Alpha-Synuclein, and the Endo-Lysosomal System Interaction in Parkinson’s Disease. Kai-Jung Lin, et al. Int J Mol Sci. 2019 Nov;20(21):5312. PMC6862467, F1
Pathway figure: The importance of mitochondrial dysfunction, Alpha-syn aggregation, and the autophagy-endo-lysosomal system dysregulation in PD (Parkinson’s disease) pathogenesis
